MNXR155942: Demand of Myelin Sheat

Reaction: Myelin Sheath (MNXM1093403) [side 1] = Myelin Sheath (MNXM1093403) [side 2]
Mass and charge balanced. Transport between compartments.
Compounds:
- Myelin Sheath (MNXM1093403; biggM:myelin_hs)

The same reaction in each source database:
- BiGG DM_myelin_hs_c (Demand of Myelin Sheat): Myelin Sheath [model boundary] = Myelin Sheath [cytosol]
